Pathway: UMP biosynthesis via de novo pathway
Organism: Bacillus subtilis (strain 168)

Class: Pyrimidine metabolism

Sub-pathway: (S)-dihydroorotate from bicarbonate
Step 1 of 3: Carbamoyl phosphate synthase pyrimidine-specific small chain, gene pyrAA (BSU15510), UniProt P25993, EC 6.3.5.5
  hydrogencarbonate + L-glutamine + 2 ATP + H2O = carbamoyl phosphate + L-glutamate + 2 ADP + phosphate + 2 H(+) [RHEA:18633]
  L-glutamine + H2O = L-glutamate + NH4(+) [RHEA:15889]
  Evidence for the pathway: by sequence model
Step 1 of 3: Carbamoyl phosphate synthase pyrimidine-specific large chain, gene pyrAB (BSU15520), UniProt P25994, EC 6.3.4.16, 6.3.5.5
  hydrogencarbonate + L-glutamine + 2 ATP + H2O = carbamoyl phosphate + L-glutamate + 2 ADP + phosphate + 2 H(+) [RHEA:18633]
  hydrogencarbonate + NH4(+) + 2 ATP = carbamoyl phosphate + 2 ADP + phosphate + 2 H(+) [RHEA:18029]
  Cofactors: Mg(2+), Mn(2+)
  Evidence for the pathway: by sequence model
Step 2 of 3: Aspartate carbamoyltransferase catalytic subunit, gene pyrB (BSU15490), UniProt P05654, EC 2.1.3.2
  carbamoyl phosphate + L-aspartate = N-carbamoyl-L-aspartate + phosphate + H(+) [RHEA:20013]
  Function: Catalyzes the condensation of carbamoyl phosphate and aspartate to form carbamoyl aspartate and inorganic phosphate, the committed step in the de novo pyrimidine nucleotide biosynthesis pathway.
  Evidence for the pathway: by sequence model
Step 3 of 3: Dihydroorotase, gene pyrC (BSU15500), UniProt P25995, EC 3.5.2.3
  (S)-dihydroorotate + H2O = N-carbamoyl-L-aspartate + H(+) [RHEA:24296]
  Cofactors: Zn(2+)
  Function: Catalyzes the reversible cyclization of carbamoyl aspartate to dihydroorotate.
  Evidence for the pathway: by sequence model

Sub-pathway: orotate from (S)-dihydroorotate (NAD(+) route)
Step 1 of 1: Dihydroorotate dehydrogenase B (NAD(+)), catalytic subunit, gene pyrD (BSU15540), UniProt P25996, EC 1.3.1.14
  (S)-dihydroorotate + NAD(+) = orotate + NADH + H(+) [RHEA:13513] PMID:10545205
  Cofactors: FMN
  Location: Cytoplasm
  Function: Catalyzes the conversion of dihydroorotate to orotate with NAD(+) as electron acceptor.
Step 1 of 1: Dihydroorotate dehydrogenase B (NAD(+)), electron transfer subunit, gene pyrK (BSU15530), UniProt P25983
  Cofactors: [2Fe-2S] cluster, FAD
  Function: Responsible for channeling the electrons from the oxidation of dihydroorotate from the FMN redox center in the PyrD subunit to the ultimate electron acceptor NAD(+).

Sub-pathway: UMP from orotate
Step 1 of 2: Orotate phosphoribosyltransferase, gene pyrE (BSU15560), UniProt P25972, EC 2.4.2.10
  orotidine 5'-phosphate + diphosphate = orotate + 5-phospho-alpha-D-ribose 1-diphosphate [RHEA:10380]
  Cofactors: Mg(2+)
  Evidence for the pathway: by sequence model
Step 2 of 2: Orotidine 5'-phosphate decarboxylase, gene pyrF (BSU15550), UniProt P25971, EC 4.1.1.23
  orotidine 5'-phosphate + H(+) = UMP + CO2 [RHEA:11596]
  Function: Catalyzes the decarboxylation of orotidine 5'-monophosphate (OMP) to uridine 5'-monophosphate (UMP).
